Magnetite Nanoparticles (part 1 of 2)
Homo sapiens, Comparative Toxicogenomics Database, MeSH D058185

Magnetite Nanoparticles results in increased expression of mRNA:
- ACAN, ADAMTS12, AFF1, AFG2B, AGBL4-AS1, ALDH1A3-AS1, AMPH, AP3B2, APOC4, ASGR2, ATMIN, ATP6V0D1, BACH1, BCOR, BMS1P4, BRPF3, BTNL8, C1orf159, CACNA2D3, CAPN10-DT, CARINH, CCDC33, CD69, CDC42EP3, CEP295NL, CHAT, CHD2, CIMAP1C, CLCNKB, CNNM2, CNOT2, CNTNAP3, COL5A1, COMMD5, CPED1, CPN1, CRNDE, CSF2, CT66, CXCL1, CXCL2, CXCL3, CYP2D6, DAB2IP, DAZAP1, DCAF8, DCD, DDAH1, DDX31, DNHD1, DPY19L2, EEF1DP3, ENC1, EPM2A, FAM27B, FAM86B1, GDNF, GGNBP1, GOLGA2, GOLGA6L7, GUCD1, HHIP-AS1, HISLA, HMBOX1, HMGA2-AS1, HSD17B7, HSD52, IGF2, IL24, IL6, IRGM, IRX2, ITGA2B, KCTD4, KIAA1328, KIFC2, KRT13, KRTAP10-5, LCN9, LIMS2, LIMS3, LINC00163, LINC00607, LINC00640, LINC00671, LINC01410, LINC01522, LINC01718, LINC01973, LINC02028, LINC02263, MAP3K8, MC1R, MEF2C-AS1, MGRN1, MIA2-AS1, MIOS-DT, MIR146A, MIR31HG, MIR570HG, MSC, MVB12B, NAA38, NAV2, NBEA, NFKBID, NOG, NOS1AP, NPPA-AS1, NPR1, NTF3, OR2A20P, PAX4, PAX8-AS1, PCBP1-AS1, PDHA1, PDXDC2P-NPIPB14P, PEX5, POM121L1P, POU6F2, PRSS30P, PSG8-AS1, PTPN22, PTPRF, RIMBP2, ROCR, RPL23AP32, RPS15AP10, RPS16P5, RRM2, RTN3, SAMD4A, SEPTIN12, SGSM3, SLC20A1-DT, SLC24A3-AS1, SLF2, SMG7, SNORA16B, SNORD19B, SNX3, SPATA13, SPDEF, SPG7, SPMIP9, SRRM5, ST6GAL2, ST7L, STARD13, STARD4-AS1 (PMID 34973136)
- STARD5, STEAP4, STX1B, STXBP5L, SUCLA2, SUPT3H, TEX22, THPO, TJP2, TMEM14EP, TMEM236, TNFAIP3, TRMT11, TSTD2, UBXN7-AS1, WDFY4, WDR35-DT, WFIKKN2, ZBTB20-AS1, ZC3H18-DT, ZNF16, ZNF596, ZNF7, ZNF827 (PMID 34973136)
- CCNC, CCND1, CCND3, CYP1A1, E2F1, POR, TNF, TNFSF10 (PMID 25532727)
- BCL2 (PMID 33554279)

Magnetite Nanoparticles results in decreased methylation of gene:
- ACAN, AGAP1, AMZ1, BCOR, C1orf159, CCND1, CIRBP, CLCN6, CNP, DAZAP1, DHX30, DNAJC11, DRD4, EID2B, ALKAL2, FGF3, FLCN, G0S2, GOLGA3, INHBB, KCNK3, KIFC2, KIFC3, MGRN1, NAV1, NRG2, PLSCR3, PNMA8B, PRICKLE4, PTBP1, PTPRF, REC8, RREB1, SETD1A, SPG7, SPPL2B, TEF, WNT7B, ZNF132, ZNF35, ZNF628 (PMID 34973136)

Magnetite Nanoparticles results in increased methylation of gene:
- ADGRG2, CADM3, CNOT4, CTTNBP2, CTTNBP2NL, EEA1, FANCM, FOS, FOXJ1, FOXL2, HOXD3, INTS6, KBTBD6, KLF8, LCA5, MAOB, MAP9, MATCAP2, RIOX2, NFYB, PHOSPHO2, PPP1R3C, PROC, SLC1A7, SNX22, ST8SIA4, TMEM229B, TRA2B, TRIM23, TRMT1L, UBN2, WTIP, ZC3H6, ZCCHC2, ZNF189, ZNF215, ZNF260, ZNF280B, ZNF284, ZNF568, ZSCAN30 (PMID 34973136)

Magnetite Nanoparticles results in decreased expression of mRNA:
- ABHD1, ADAMTS16, BPHL, CALHM3, CDK17, CEBPA, COPB2-DT, CYLC2, EFCAB13-DT, EGR1, EIF1B-AS1, FBXO15, FNDC5, FOS, IER2, LINC01571, MKRN2OS, MYOM1, NHS-AS1, RIMBP3, SEPTIN4-AS1, SLC2A13, SMAP1, SMIM32, SPEF2, TECPR2, TNFRSF14-AS1, ZNF397, ZNF527, ZNF571, ZNF681, ZNF774, ZNF793, ZNF879 (PMID 34973136)
- ABCB1 (PMID 20957165)
- TRADD (PMID 33554279)

Magnetite Nanoparticles results in decreased methylation of promoter:
- AKT2, ANXA11, ARSD, BCOR, C1orf159, CAMSAP1, CDC14B, CDK10, CIRBP, CLK1, DPM3, FGFR2, FLCN, GAPVD1, GMPPA, GOLGA3, GPR35, IGF2, MAFB, MAP3K8, MAPKAP1, MIR210, MYCN, NAV1, PAN3, PTBP1, RNF227, SEMA4B, UTRN, ZNF628 (PMID 34973136)

Magnetite Nanoparticles results in increased methylation of promoter:
- ADAMTS16, ALX1, CDK17, CENPE, CNOT6L, DGKE, DNAAF11, EGR2, HAS3, IKZF2, MXRA5, RBFOX2, SLC2A13, UBN2, ZNF260, ZNF518B, ZNF527, ZNF557 (PMID 34973136)

Magnetite Nanoparticles affects the expression of mRNA:
- GPX1, GSTM3, SOD1, TNFRSF1A (PMID 25532727)

Magnetite Nanoparticles results in increased methylation of 3' UTR:
- SMIM32, TRIM31 (PMID 34973136)

Magnetite Nanoparticles results in decreased expression of protein:
- ABCB1 (PMID 20957165)

Magnetite Nanoparticles results in increased activity of protein:
- CASP1 (PMID 26065626)

Magnetite Nanoparticles affects the activity of protein:
- CASP3 (PMID 33554279)

Magnetite Nanoparticles results in increased expression of protein modified form:
- CASP3 (PMID 33554279)

Magnetite Nanoparticles results in decreased activity of protein:
- CASP8 (PMID 33554279)

Magnetite Nanoparticles results in increased expression of protein:
- HSPD1 (PMID 26065626)

Magnetite Nanoparticles results in decreased methylation of 3' UTR:
- MAFB (PMID 34973136)

Magnetite Nanoparticles results in decreased susceptibility to protein:
- TNF (PMID 21761924)

Interactions in context:
- ABCB1 mutant form promotes the reaction [Magnetite Nanoparticles results in increased susceptibility to Daunorubicin] (PMID 20957165)
- [Daunorubicin co-treated with bromotetrandrine co-treated with Magnetite Nanoparticles] results in decreased expression of ABCB1 mRNA (PMID 22114476)
- Daunorubicin promotes the reaction [Magnetite Nanoparticles results in decreased expression of ABCB1 protein] (PMID 20957165)
- Magnetite Nanoparticles promotes the reaction [ABCB1 mutant form promotes the reaction [Daunorubicin results in decreased expression of ABCB1 mRNA]] (PMID 20957165, 20957165)
- Magnetite Nanoparticles promotes the reaction [ABCB1 mutant form promotes the reaction [Daunorubicin results in decreased expression of ABCB1 protein]] (PMID 20957165, 20957165)
- Magnetite Nanoparticles promotes the reaction [ABCB1 mutant form results in increased susceptibility to Daunorubicin] (PMID 20957165)
- Magnetite Nanoparticles promotes the reaction [Daunorubicin promotes the reaction [ABCB1 mutant form results in decreased expression of ABCB1 protein]] (PMID 20957165, 20957165)
- Magnetite Nanoparticles promotes the reaction [Daunorubicin results in decreased expression of ABCB1 mRNA] (PMID 20957165)
- Magnetite Nanoparticles promotes the reaction [Daunorubicin results in decreased expression of ABCB1 protein] (PMID 20957165)
- [Succimer co-treated with Magnetite Nanoparticles] results in increased expression of ABCB1 mRNA (PMID 26378955)
- [Succimer co-treated with Magnetite Nanoparticles] results in increased expression of ABCE1 mRNA (PMID 26378955)
- [Succimer co-treated with Magnetite Nanoparticles] results in decreased expression of ABCG1 mRNA (PMID 26378955)
- [Succimer co-treated with Magnetite Nanoparticles] results in decreased expression of ABLIM1 mRNA (PMID 26378955)
- [Succimer co-treated with Magnetite Nanoparticles] results in decreased expression of ACTC1 mRNA (PMID 26378955)
- [Succimer co-treated with Magnetite Nanoparticles] results in increased expression of ACTG2 mRNA (PMID 26378955)
- [Succimer co-treated with Magnetite Nanoparticles] results in increased expression of ADAM28 mRNA (PMID 26378955)
- [Succimer co-treated with Magnetite Nanoparticles] results in decreased expression of ADAMTS5 mRNA (PMID 26378955)
- [Succimer co-treated with Magnetite Nanoparticles] results in decreased expression of AGT mRNA (PMID 26378955)
- [Succimer co-treated with Magnetite Nanoparticles] results in increased expression of AKTIP mRNA (PMID 26378955)
- [Succimer co-treated with Magnetite Nanoparticles] results in increased expression of ALPG mRNA (PMID 26378955)
- [Succimer co-treated with Magnetite Nanoparticles] results in increased expression of ANKMY1 mRNA (PMID 26378955)
- [Succimer co-treated with Magnetite Nanoparticles] results in decreased expression of AOX1 mRNA (PMID 26378955)
- [Succimer co-treated with Magnetite Nanoparticles] results in decreased expression of APOC2 mRNA (PMID 26378955)
- [Succimer co-treated with Magnetite Nanoparticles] results in decreased expression of ARG2 mRNA (PMID 26378955)
- [Succimer co-treated with Magnetite Nanoparticles] results in increased expression of ASPH mRNA (PMID 26378955)
- [Succimer co-treated with Magnetite Nanoparticles] results in increased expression of ATP13A3 mRNA (PMID 26378955)
- [Succimer co-treated with Magnetite Nanoparticles] results in increased expression of ATRX mRNA (PMID 26378955)
- [Arsenic Trioxide co-treated with Doxorubicin co-treated with Magnetite Nanoparticles analog] affects the expression of BAX mRNA (PMID 24738333)
- [Arsenic Trioxide co-treated with Doxorubicin co-treated with Magnetite Nanoparticles analog] affects the expression of BAX protein (PMID 24738333)
- bromotetrandrine promotes the reaction [[Magnetite Nanoparticles co-treated with Daunorubicin] results in increased expression of BAX mRNA] (PMID 19421372)
- [Daunorubicin co-treated with bromotetrandrine co-treated with Magnetite Nanoparticles] results in increased expression of BAX mRNA (PMID 21720514)
- [Daunorubicin co-treated with bromotetrandrine co-treated with Magnetite Nanoparticles] results in increased expression of BAX protein (PMID 21720514)
- [Daunorubicin co-treated with Magnetite Nanoparticles] results in increased expression of BAX mRNA (PMID 19918366)
- [Magnetite Nanoparticles co-treated with Daunorubicin] promotes the reaction [bromotetrandrine results in increased expression of BAX protein] (PMID 19421372)
- [Magnetite Nanoparticles co-treated with Daunorubicin] results in increased expression of BAX mRNA (PMID 19421372)
- [Magnetite Nanoparticles co-treated with Daunorubicin] results in increased expression of BAX protein (PMID 19421372)
- Magnetite Nanoparticles promotes the reaction [[bromotetrandrine co-treated with Daunorubicin] results in increased expression of BAX mRNA] (PMID 19421372)
- [Magnetite Nanoparticles co-treated with TNF protein] results in increased expression of BCL10 mRNA (PMID 30096344)
- [Arsenic Trioxide co-treated with Doxorubicin co-treated with Magnetite Nanoparticles analog] affects the expression of BCL2 mRNA (PMID 24738333)
- [Arsenic Trioxide co-treated with Doxorubicin co-treated with Magnetite Nanoparticles analog] affects the expression of BCL2 protein (PMID 24738333)
- bromotetrandrine promotes the reaction [[Magnetite Nanoparticles co-treated with Daunorubicin] results in decreased expression of BCL2 protein] (PMID 19421372)
- bromotetrandrine promotes the reaction [Magnetite Nanoparticles promotes the reaction [Daunorubicin results in decreased expression of BCL2 mRNA]] (PMID 19421372)
- [Daunorubicin co-treated with bromotetrandrine co-treated with Magnetite Nanoparticles] results in decreased expression of BCL2 mRNA (PMID 21720514)
- [Daunorubicin co-treated with bromotetrandrine co-treated with Magnetite Nanoparticles] results in decreased expression of BCL2 protein (PMID 21720514)
- [Daunorubicin co-treated with Magnetite Nanoparticles] results in decreased expression of BCL2 mRNA (PMID 19918366)
- [Magnetite Nanoparticles co-treated with Daunorubicin] promotes the reaction [bromotetrandrine results in decreased expression of BCL2 protein] (PMID 19421372)
- [Magnetite Nanoparticles co-treated with Daunorubicin] results in decreased expression of BCL2 protein (PMID 19421372)
- Magnetite Nanoparticles promotes the reaction [bromotetrandrine promotes the reaction [Daunorubicin results in decreased expression of BCL2 mRNA]] (PMID 19421372)
- Magnetite Nanoparticles promotes the reaction [Daunorubicin results in decreased expression of BCL2 mRNA] (PMID 19421372)
- [Magnetite Nanoparticles co-treated with TNF protein] results in increased expression of BCL2A1 mRNA (PMID 30096344)
- [Succimer co-treated with Magnetite Nanoparticles] results in decreased expression of BCL2L11 mRNA (PMID 26378955)
- [Magnetite Nanoparticles co-treated with TNF protein] results in increased expression of BCL2L2 mRNA (PMID 30096344)
- [Magnetite Nanoparticles co-treated with TNF protein] results in increased expression of BCL3 mRNA (PMID 30096344)
- [Succimer co-treated with Magnetite Nanoparticles] results in decreased expression of BCO2 mRNA (PMID 26378955)
- [Magnetite Nanoparticles co-treated with TNF protein] results in increased expression of BIRC2 mRNA (PMID 30096344)
- [Magnetite Nanoparticles co-treated with TNF protein] results in increased expression of BIRC3 mRNA (PMID 30096344)
- [Succimer co-treated with Magnetite Nanoparticles] results in increased expression of BIRC3 mRNA (PMID 26378955)
- [Arsenic Trioxide co-treated with Doxorubicin co-treated with Magnetite Nanoparticles analog] affects the expression of BIRC5 mRNA (PMID 24738333)
- [Arsenic Trioxide co-treated with Doxorubicin co-treated with Magnetite Nanoparticles analog] affects the expression of BIRC5 protein (PMID 24738333)
- [Daunorubicin co-treated with bromotetrandrine co-treated with Magnetite Nanoparticles] results in decreased expression of BIRC5 mRNA (PMID 21720514)
- [Daunorubicin co-treated with bromotetrandrine co-treated with Magnetite Nanoparticles] results in decreased expression of BIRC5 protein (PMID 21720514)
- [Succimer co-treated with Magnetite Nanoparticles] results in increased expression of BRCA2 mRNA (PMID 26378955)
- [Succimer co-treated with Magnetite Nanoparticles] results in increased expression of CACNA1A mRNA (PMID 26378955)
- [Succimer co-treated with Magnetite Nanoparticles] results in decreased expression of CAPN3 mRNA (PMID 26378955)
- [Succimer co-treated with Magnetite Nanoparticles] results in decreased expression of CASP1 mRNA (PMID 26378955)
- [Arsenic Trioxide co-treated with Doxorubicin co-treated with Magnetite Nanoparticles analog] affects the expression of CASP3 mRNA (PMID 24738333)
- [Arsenic Trioxide co-treated with Doxorubicin co-treated with Magnetite Nanoparticles analog] affects the expression of CASP3 protein (PMID 24738333)
- bromotetrandrine promotes the reaction [[Magnetite Nanoparticles co-treated with Daunorubicin] results in increased expression of CASP3 mRNA] (PMID 19421372)
- [Daunorubicin co-treated with bromotetrandrine co-treated with Magnetite Nanoparticles] results in increased expression of CASP3 mRNA (PMID 21720514)
- [Daunorubicin co-treated with bromotetrandrine co-treated with Magnetite Nanoparticles] results in increased expression of CASP3 protein (PMID 21720514)
- [Daunorubicin co-treated with Magnetite Nanoparticles] results in increased expression of CASP3 mRNA (PMID 19918366)
- [Magnetite Nanoparticles co-treated with Daunorubicin] promotes the reaction [bromotetrandrine results in increased expression of CASP3 protein] (PMID 19421372)
- [Magnetite Nanoparticles co-treated with Daunorubicin] results in increased expression of CASP3 mRNA (PMID 19421372)
- [Magnetite Nanoparticles co-treated with Daunorubicin] results in increased expression of CASP3 protein (PMID 19421372)
- Magnetite Nanoparticles promotes the reaction [[bromotetrandrine co-treated with Daunorubicin] results in increased expression of CASP3 mRNA] (PMID 19421372)
- [Magnetite Nanoparticles co-treated with TNF protein] results in increased expression of CASP4 mRNA (PMID 30096344)
- [Succimer co-treated with Magnetite Nanoparticles] results in decreased expression of CASP4 mRNA (PMID 26378955)
- [Magnetite Nanoparticles co-treated with TNF protein] results in increased expression of CASP7 mRNA (PMID 30096344)
- [Magnetite Nanoparticles co-treated with TNF protein] results in increased expression of CCL2 mRNA (PMID 30096344)
- [Succimer co-treated with Magnetite Nanoparticles] results in increased expression of CCL2 mRNA (PMID 26378955)
- [Succimer co-treated with Magnetite Nanoparticles] results in increased expression of CCL4 mRNA (PMID 26378955)
- [Succimer co-treated with Magnetite Nanoparticles] results in increased expression of CCL5 mRNA (PMID 26378955)
- [Succimer co-treated with Magnetite Nanoparticles] results in decreased expression of CCN1 mRNA (PMID 26378955)
- [Succimer co-treated with Magnetite Nanoparticles] results in decreased expression of CCN2 mRNA (PMID 26378955)
- [Succimer co-treated with Magnetite Nanoparticles] results in increased expression of CD209 mRNA (PMID 26378955)
- [Succimer co-treated with Magnetite Nanoparticles] results in increased expression of CD36 mRNA (PMID 26378955)
- [Magnetite Nanoparticles co-treated with TNF protein] results in increased expression of CD40 mRNA (PMID 30096344)
- [Succimer co-treated with Magnetite Nanoparticles] results in increased expression of CD44 mRNA (PMID 26378955)
- [Succimer co-treated with Magnetite Nanoparticles] results in increased expression of CD86 mRNA (PMID 26378955)
- [Succimer co-treated with Magnetite Nanoparticles] results in increased expression of CDC42BPA mRNA (PMID 26378955)
- [Succimer co-treated with Magnetite Nanoparticles] results in increased expression of CDO1 mRNA (PMID 26378955)
- [Succimer co-treated with Magnetite Nanoparticles] results in increased expression of CEPT1 mRNA (PMID 26378955)
- [Succimer co-treated with Magnetite Nanoparticles] results in increased expression of CFLAR mRNA (PMID 26378955)
- [Succimer co-treated with Magnetite Nanoparticles] results in increased expression of CLEC7A mRNA (PMID 26378955)
- [Succimer co-treated with Magnetite Nanoparticles] results in increased expression of CNOT7 mRNA (PMID 26378955)
- [Succimer co-treated with Magnetite Nanoparticles] results in decreased expression of COL18A1 mRNA (PMID 26378955)
- [Succimer co-treated with Magnetite Nanoparticles] results in decreased expression of COL3A1 mRNA (PMID 26378955)
- [Succimer co-treated with Magnetite Nanoparticles] results in increased expression of COL5A1 mRNA (PMID 26378955)
- [Succimer co-treated with Magnetite Nanoparticles] results in decreased expression of COX5B mRNA (PMID 26378955)
- [Succimer co-treated with Magnetite Nanoparticles] results in increased expression of CPA4 mRNA (PMID 26378955)
- [Succimer co-treated with Magnetite Nanoparticles] results in increased expression of CRIM1 mRNA (PMID 26378955)
- [Magnetite Nanoparticles co-treated with TNF protein] results in increased expression of CSF1 mRNA (PMID 30096344)
- [Magnetite Nanoparticles co-treated with TNF protein] results in increased expression of CSF2 mRNA (PMID 30096344)
- [Succimer co-treated with Magnetite Nanoparticles] results in decreased expression of CSGALNACT1 mRNA (PMID 26378955)
- [Succimer co-treated with Magnetite Nanoparticles] results in increased expression of CST3 mRNA (PMID 26378955)
- [Succimer co-treated with Magnetite Nanoparticles] results in increased expression of CTSH mRNA (PMID 26378955)
- [Succimer co-treated with Magnetite Nanoparticles] results in increased expression of CTSS mRNA (PMID 26378955)
- [Succimer co-treated with Magnetite Nanoparticles] results in increased expression of CXCL10 mRNA (PMID 26378955)
- [Succimer co-treated with Magnetite Nanoparticles] results in increased expression of CXCL11 mRNA (PMID 26378955)
- [Succimer co-treated with Magnetite Nanoparticles] results in increased expression of CXCL13 mRNA (PMID 26378955)
- [Magnetite Nanoparticles co-treated with TNF protein] results in increased expression of CXCL8 mRNA (PMID 30096344)
- [Succimer co-treated with Magnetite Nanoparticles] results in increased expression of CYB5R4 mRNA (PMID 26378955)
- [Succimer co-treated with Magnetite Nanoparticles] results in increased expression of CYBB mRNA (PMID 26378955)
- [Succimer co-treated with Magnetite Nanoparticles] results in increased expression of DDHD1 mRNA (PMID 26378955)
- [Succimer co-treated with Magnetite Nanoparticles] results in decreased expression of DNAJC5B mRNA (PMID 26378955)
- [Succimer co-treated with Magnetite Nanoparticles] results in decreased expression of DPYD mRNA (PMID 26378955)
- [Succimer co-treated with Magnetite Nanoparticles] results in increased expression of DTX4 mRNA (PMID 26378955)
- [Succimer co-treated with Magnetite Nanoparticles] results in decreased expression of EGFR mRNA (PMID 26378955)
- [Succimer co-treated with Magnetite Nanoparticles] affects the expression of EGR1 mRNA (PMID 26378955)
- [Succimer co-treated with Magnetite Nanoparticles] results in increased expression of ERAP1 mRNA (PMID 26378955)
- [Succimer co-treated with Magnetite Nanoparticles] results in increased expression of ERBB4 mRNA (PMID 26378955)
- [Succimer co-treated with Magnetite Nanoparticles] results in increased expression of ESCO2 mRNA (PMID 26378955)
- [Succimer co-treated with Magnetite Nanoparticles] results in decreased expression of F13A1 mRNA (PMID 26378955)
- [Succimer co-treated with Magnetite Nanoparticles] results in decreased expression of FABP4 mRNA (PMID 26378955)
- [Magnetite Nanoparticles co-treated with TNF protein] results in increased expression of FAS mRNA (PMID 30096344)
- [Succimer co-treated with Magnetite Nanoparticles] results in decreased expression of FBP1 mRNA (PMID 26378955)
- [Succimer co-treated with Magnetite Nanoparticles] results in increased expression of FEZ1 mRNA (PMID 26378955)
- [Succimer co-treated with Magnetite Nanoparticles] results in increased expression of FGD2 mRNA (PMID 26378955)
- [Succimer co-treated with Magnetite Nanoparticles] results in decreased expression of FN1 mRNA (PMID 26378955)
- [Magnetite Nanoparticles co-treated with TNF protein] results in decreased expression of FOS mRNA (PMID 30096344)
- [Succimer co-treated with Magnetite Nanoparticles] results in increased expression of FTH1 mRNA (PMID 26378955)
- [Succimer co-treated with Magnetite Nanoparticles] results in decreased expression of FUS mRNA (PMID 26378955)
- [Succimer co-treated with Magnetite Nanoparticles] results in decreased expression of FYN mRNA (PMID 26378955)
- [Succimer co-treated with Magnetite Nanoparticles] results in decreased expression of FZD10 mRNA (PMID 26378955)
- [Magnetite Nanoparticles co-treated with TNF protein] results in increased expression of GADD45A mRNA (PMID 30096344)
- [Succimer co-treated with Magnetite Nanoparticles] results in increased expression of GALNT7 mRNA (PMID 26378955)
- [Succimer co-treated with Magnetite Nanoparticles] results in increased expression of GCA mRNA (PMID 26378955)
- [Succimer co-treated with Magnetite Nanoparticles] results in increased expression of GCLC mRNA (PMID 26378955)
- [Succimer co-treated with Magnetite Nanoparticles] results in decreased expression of GGT1 mRNA (PMID 26378955)
- [Succimer co-treated with Magnetite Nanoparticles] results in decreased expression of GIGYF2 mRNA (PMID 26378955)
- [Succimer co-treated with Magnetite Nanoparticles] results in increased expression of GLG1 mRNA (PMID 26378955)
- [Succimer co-treated with Magnetite Nanoparticles] results in decreased expression of GLI3 mRNA (PMID 26378955)
- [Succimer co-treated with Magnetite Nanoparticles] results in increased expression of GLIPR1 mRNA (PMID 26378955)
- [Succimer co-treated with Magnetite Nanoparticles] results in increased expression of GUCY1B1 mRNA (PMID 26378955)
- [Succimer co-treated with Magnetite Nanoparticles] results in decreased expression of HDAC9 mRNA (PMID 26378955)
- [Succimer co-treated with Magnetite Nanoparticles] results in increased expression of HECTD1 mRNA (PMID 26378955)
- [Succimer co-treated with Magnetite Nanoparticles] results in decreased expression of HERPUD1 mRNA (PMID 26378955)
- [Succimer co-treated with Magnetite Nanoparticles] results in decreased expression of HFE mRNA (PMID 26378955)
- [Succimer co-treated with Magnetite Nanoparticles] results in increased expression of HIVEP3 mRNA (PMID 26378955)
- [Magnetite Nanoparticles co-treated with TNF protein] results in decreased expression of HMOX1 mRNA (PMID 30096344)
- [Succimer co-treated with Magnetite Nanoparticles] results in increased expression of HMOX1 mRNA (PMID 26378955)
- [Succimer co-treated with Magnetite Nanoparticles] results in decreased expression of HNRNPH1 mRNA (PMID 26378955)
- [Succimer co-treated with Magnetite Nanoparticles] results in decreased expression of HPD mRNA (PMID 26378955)
- [Magnetite Nanoparticles co-treated with TNF protein] results in increased expression of ICAM1 mRNA (PMID 30096344)
- [Succimer co-treated with Magnetite Nanoparticles] results in increased expression of ICAM1 mRNA (PMID 26378955)
- [Magnetite Nanoparticles co-treated with Succimer] results in decreased expression of ID1 mRNA (PMID 25522732)
- [Magnetite Nanoparticles co-treated with Succimer] affects the expression of ID2 mRNA (PMID 25522732)
- [Magnetite Nanoparticles co-treated with Succimer] results in decreased expression of ID3 mRNA (PMID 25522732)
- [Magnetite Nanoparticles co-treated with Succimer] affects the expression of ID4 mRNA (PMID 25522732)
- [Succimer co-treated with Magnetite Nanoparticles] results in increased expression of IFI16 mRNA (PMID 26378955)
- [Succimer co-treated with Magnetite Nanoparticles] results in increased expression of IFI27 mRNA (PMID 26378955)
- [Succimer co-treated with Magnetite Nanoparticles] results in increased expression of IFI6 mRNA (PMID 26378955)
- [Succimer co-treated with Magnetite Nanoparticles] results in decreased expression of IGF1R mRNA (PMID 26378955)
- [Succimer co-treated with Magnetite Nanoparticles] results in decreased expression of IGF2BP1 mRNA (PMID 26378955)
- [Succimer co-treated with Magnetite Nanoparticles] results in decreased expression of IGFBP1 mRNA (PMID 26378955)
- [Succimer co-treated with Magnetite Nanoparticles] results in increased expression of IGFBP3 mRNA (PMID 26378955)
- [Magnetite Nanoparticles co-treated with TNF protein] results in increased expression of IKBKE mRNA (PMID 30096344)
- [Succimer co-treated with Magnetite Nanoparticles] results in increased expression of IKZF1 mRNA (PMID 26378955)
- [Magnetite Nanoparticles co-treated with TNF protein] results in increased expression of IL12A mRNA (PMID 30096344)
- [Magnetite Nanoparticles co-treated with TNF protein] results in increased expression of IL1A mRNA (PMID 30096344)
